Impact of Epitranscriptomics on Antiviral Innate Immunity
The Impact of Epitranscriptomics on Antiviral Innate Immunity. Beril Mersinoglu, et al. Viruses. 2022 Aug;14(8):1666. PMC9412694, F4

The impact of epitranscriptomic methylations on IFN-I response during HCV and Enterovirus infection. (Left side) Hepatitis C virus (HCV) genome carries a cap structure (m7G and 2′-O methylations at its 5′ end, filled blue and green circles, respectively), added by its own methyltransferase, NS5 (not shown), and is important to evade MDA5 sensing. M6A methylations (filled purple circles) of the HCV genome interact with the YTHDF2 (F2, light blue) protein and avoid RIG-I sensing. HCV infection also increases the m6A methylation levels of RIOK3 and PTEN transcripts. The increase in m6A methylations of RIOK3 increases its translation through YTHDF1 interaction and reduces HCV replication efficiency. RIOK3 has a dual effect on the RLR-mediated antiviral signaling pathway: it phosphorylates MDA5 or induces RIG-I and MDA5 degradation, thereby inhibiting their activation on one hand, and acting as an adaptor protein for IRF3 phosphorylation, thereby promoting further signaling on the other hand. On the contrary, the increase in m6A methylations of PTEN induces mRNA decay, and hence lowers PTEN protein levels, which results in lower IRF3 nuclear translocation. (Right side) M6A methylations also present in Enterovirus genome. In the early stages of infection, 2Apro viral protease cleaves YTHDF1-2-3 (F1, F2, and F3, respectively, light blue) reader proteins. The YTHDF3 protein has a positive regulatory effect on innate immunity by enhancing JAK/STAT signaling, and thus ISG production (not shown). F1: YTHDF1; F2: YTHDF2; F3: YTHDF3; M3: METTL3; M14: METTL14.

Text mining of the figure suggests these Homo sapiens genes: RIOK3, IRF3, MAVS, PTEN, IRF7, F3
